Ylpm1 (MGI:MGI:1926195)
Organism: Mus musculus
Type: Gene Ontology causal activity model

Annotated activities:
- Ylpm1 has DNA-binding transcription repressor activity, RNA polymerase II-specific; input Tert [direct assay: PMID 15511642]
- Ylpm1 acts causally upstream of or within regulation of telomere maintenance [direct assay: PMID 15100092]
- Ylpm1 acts causally upstream of or within negative regulation of transcription by RNA polymerase II (input Tert) [direct assay: PMID 15511642]
Other statements:
- Ylpm1 (located in nucleus) [direct assay: PMID 11555636]